Protein alpha-D-glucosyl-1,2-beta-D-galactosyl-L-hydroxylysine (cpd12628) in ModelSEED biochemistry

formula C19H34N3O13R2, charge 1, mass 513.0; SMILES *NC(=O)[C@H](CC[C@H](C[NH3+])O[C@@H]1O[C@H](CO)[C@H](O)[C@H](O)[C@H]1O[C@H]1O[C@H](CO)[C@@H](O)[C@H](O)[C@H]1O)NC(*)=O

KEGG C04817

Consumed in:
- H2O + Protein alpha-D-glucosyl-1,2-beta-D-galactosyl-L-hydroxylysine <=> D-Glucose + Protein beta-D-galactosyl-L-hydroxylysine (rxn06713, EC 3.2.1.107)
- H2O + Protein alpha-D-glucosyl-1,2-beta-D-galactosyl-L-hydroxylysine <=> beta-D-Glucose + Protein beta-D-galactosyl-L-hydroxylysine (rxn15473, EC 3.2.1.107)
- H2O + Protein alpha-D-glucosyl-1,2-beta-D-galactosyl-L-hydroxylysine <=> Protein beta-D-galactosyl-L-hydroxylysine + alpha-D-Glucose (rxn15474, EC 3.2.1.107)